Organism: Salmonella enteritidis PT4 (strain P125109)

Member: Galactokinase, gene galK (SEN0719), UniProt B5QX45, EC 2.7.1.6
  alpha-D-galactose + ATP = alpha-D-galactose 1-phosphate + ADP + H(+) [RHEA:13553]
  Location: Cytoplasm
  Function: Catalyzes the transfer of the gamma-phosphate of ATP to D-galactose to form alpha-D-galactose-1-phosphate (Gal-1-P).
  Evidence for the pathway: by sequence model

Pathway: galactose metabolism (carbohydrate metabolism) in Salmonella enteritidis PT4 (strain P125109).
